# KNL1 (kinetochore scaffold 1)

Organism: Homo sapiens
Source: PhosphoSitePlus regulatory sites

Modified sites with a known effect (5):
- S24 phosphorylation: RPVRRRHsSILKPPR | function: phosphorylation | process: cell cycle regulation | PMID 25402682
- S60 phosphorylation: KKNSRRVsFADTIKV | function: phosphorylation | process: cell cycle regulation | PMID 25402682
- T875 phosphorylation: DKNDMDItKSYTIEI | domain MELT | function: molecular association, regulation; intracellular localization | process: cell cycle regulation | protein binding: BUB3 (induced) | note: induces localization of BUB1 and BUBR1 ; recruitment of SAC proteins | PMID 24363448; 26119734
- T943 phosphorylation: RQDDMEItRSHTTAL | domain MELT | function: phosphorylation | note: A mutants increased BUB1B S670 | PMID 25402682
- T1155 phosphorylation: GQDDMEItRSHTTAL | domain MELT | function: phosphorylation | note: A mutants increased BUB1B S670 | PMID 25402682

Protein type: Cancer Testis Antigen (CTA); Cell cycle regulation
UniProt: Q8NG31-2
